Pathway figure: Identification of a Tissue-Selective Heat Shock Response Regulatory Network
Paper: Identification of a Tissue-Selective Heat Shock Response Regulatory Network. Eric Guisbert, et al. PLoS Genet. 2013 Apr;9(4):e1003466. PMC3630107, F6

Caption: Each HSR regulator, denoted by common terminology, is indicated as a box and is grouped according to its presence in a multi-subunit complex or functional pathway (i.e., the proteasome or secretory pathway). Positive or negative effects on HSR regulation are indicated by either a green arrow or red line respectively. Positive regulators are further separated from negative regulators by grey shading in the background. At the center of the network, HSF1 integrates signals from the various regulators and establishes a coordinated HSR.
